PANTR1 (Homo sapiens): relations recorded in Comparative Toxicogenomics Database

PANTR1 is affected by 4,4'-sulfonyldiphenol [PMID 31601247]; benzo[a]pyrene [PMID 30157460]; fulvestrant [PMID 31601247]; gold molecular entity [PMID 34973136].